Drug: Linaprazan glurate hydrochloride (USAN)
KEGG drug D13198

## Properties
* Formula: C26H32N4O5. HCl
* Exact mass: 516.2139
* Mol weight: 517.01

## Efficacy
* Proton pump inhibitor

## Targets
* ATP4

## Pathways of the targets
* Collecting duct acid secretion (hsa04966)
* Gastric acid secretion (hsa04971)

## Class
* Gastrointestinal agent
* DG01975  Agents for peptic ulcer
* DG01646  Proton pump inhibitor (PPI)

## Classification
* Drug groups > Gastrointestinal agent > DG01975  Agents for peptic ulcer > DG01646  Proton pump inhibitor (PPI) > DG03371  Linaprazan
* Target-based classification of drugs > Enzymes > Hydrolases (EC3) > ATPase > ATP4

## Comment
* Treatment of gastroesophageal reflux disease
* Chemical structure group: DG03371

## Cross-references
* CAS: 2770544-34-6
* PubChem: 520621159
